Increase, Hyperplasia (follicular cells) leads to Increase, Adenomas/carcinomas (follicular cell)
Key event relationship 743, AOP-Wiki
Upstream event: Increase, Hyperplasia (follicular cells)
Downstream event: Increase, Adenomas/carcinomas (follicular cell)

Taxa (evidence): rat, mouse

Part of:
- Inhibition of iodide pump activity leading to follicular cell adenomas and carcinomas (in rat and mouse) (AOP 110)
- Inhibition of thyroid peroxidase leading to follicular cell adenomas and carcinomas (in rat and mouse) (AOP 119)
- Enhanced hepatic clearance of thyroid hormones leading to thyroid follicular cell adenomas and carcinomas in the rat and mouse (AOP 162)